23S rRNA (adenine2030-N6)-methyltransferase
EC 2.1.1.266
Class: Transferases > Transferring one-carbon groups > Methyltransferases
Systematic name: S-adenosyl-L-methionine:23S rRNA (adenine2030-N6)-methyltransferase
Also called: YhiR protein; rlmJ (gene name); m6A2030 methyltransferase

Reaction
- S-adenosyl-L-methionine + adenine2030 in 23S rRNA = S-adenosyl-L-homocysteine + N6-methyladenine2030 in 23S rRNA

Substrates
- S-adenosyl-L-methionine; adenine2030 in 23S rRNA

Products
- S-adenosyl-L-homocysteine; N6-methyladenine2030 in 23S rRNA

Comment
- The recombinant RlmJ protein is most active in methylating deproteinized 23S ribosomal subunit, and does not methylate the completely assembled 50S subunits [1].

Orthologs
- 23S rRNA (adenine2030-N6)-methyltransferase (rlmJ, K07115): E. coli rlmJ

History
- EC 2.1.1.266 created 2013

References
- Golovina AY et al. The last rRNA methyltransferase of E. coli revealed: the yhiR gene encodes adenine-N6 methyltransferase specific for modification of A2030 of 23S ribosomal RNA. RNA 18:1725-34 (2012) PMID:22847818
